Organism: Tropheryma whipplei (strain TW08/27) (Whipple's bacillus)

Sub-pathway: 1-deoxy-D-xylulose 5-phosphate from D-glyceraldehyde 3-phosphate and pyruvate
Step 1 of 1: 1-deoxy-D-xylulose-5-phosphate synthase, gene dxs (TW280), UniProt Q83I20, EC 2.2.1.7
  D-glyceraldehyde 3-phosphate + pyruvate + H(+) = 1-deoxy-D-xylulose 5-phosphate + CO2 [RHEA:12605]
  Cofactors: Mg(2+), thiamine diphosphate
  Evidence for the pathway: by sequence model

Pathway: 1-deoxy-D-xylulose 5-phosphate biosynthesis (metabolic intermediate biosynthesis) in Tropheryma whipplei (strain TW08/27) (Whipple's bacillus).
